NR3C1-PSMC3IP complex
Homo sapiens, CORUM

PSMC3IP (GT198) is a tissue-specific, kinase-regulated nuclear receptor coactivator that interacts with the DNA-binding domains of nuclear receptors.

Synonyms: GR-GT198 complex
Functions: nucleus; positive regulation of DNA-templated transcription; cellular response to glucocorticoid stimulus
Drugs: Using co-immunoprecipitation and luciferase reporter gene experiments, it was shown that dexamethasone increases the formation and activity of the NR3C1-PSMC3IP complex (PMID: 11739747).
Cell line: HeLa cells
Purification: two hybrid; coimmunoprecipitation
Reference: PMID 11739747

Subunits (2):
- PSMC3IP (PSMC3 interacting protein): Homologous-pairing protein 2 homolog
- NR3C1 (nuclear receptor subfamily 3 group C member 1): Glucocorticoid receptor
